Dormancy programs and their potential use in patient treatment
Dormancy programs as emerging antimetastasis therapeutic alternatives. Maria Soledad Sosa. Mol Cell Oncol. 2016 Jan;3(1):e1029062. PMC4845178, Figure 1

Dormancy programs and their potential use in patient treatment. (A) Microenvironmental cues such as retinoids and stress signals enforce epigenetic changes in NR2F1 (nuclear receptor subfamily 2, group F, member 1) expression and activate an NR2F1-dependent dormancy program in local and distant residual tumor cells. This signature is defined by the re-expression of genes in the retinoic acid, pluripotency, and cell cycle inhibitor pathways. Moreover, NR2F1 maintains active histone markers on SOX9 (SRY [sex determining region Y]- box 9) and RARβ (retinoic acid receptor, β) promoters in dormant cells. However, at the same time NR2F1 is also responsible for a globally repressive chromatin state. Lastly, all trans retinoic acid (atRA) in combination with azacytidine (aza) enforces a long-sustained NR2F1-induced dormancy program. H3-PTMs, histone 3-post-translational modifications; MRD, minimal residual disease. (B) Possible therapeutic scenarios for patients with long-term MRD. Disseminated tumor cells (DTCs) collected from bone marrow (BM) of M0 stage patients (distant metastases are not detected) could be analyzed to determine their dormant or active status and select the appropriate therapeutic action. For example, if DTCs carry a dormancy signature (NR2F1high/NR2F1 targetshigh) either dormancy maintaining therapy could be applied or therapies that eliminate these cells could be used (lower part of the panel); if DTCs carry a signature indicative of reactivation (NR2F1low/NR2F1 targetslow) then the azacytidine+atRA therapy that we propose here may serve to convert these residual tumor cells back to dormancy. This combination might also benefit from the addition of inhibitors of the mitogen-activated protein kinase 1 (MAPK1) pathway (1). DTCs from BM aspirates could be tested for restoration of dormancy biomarkers and to examine the long-lasting treatment efficacy over years. Patients under this scenario would be considered in remission. Alternatively, the design of treatments that allow terminal differentiation of residual tumor cells would entirely prevent the reawakening of DTCs and induce an extended long-term remission phase (2).

Possible Homo sapiens genes, matched automatically to the figure's text: BMP7, TGFB2, RARB, RARA, NR2F1, SOX9, NANOG, SOX2, HLA-DRB1
